Organism: Saccharomyces cerevisiae S288C
Source: Saccharomyces Genome Database

Targets (52):
- SNR18 (snR18), ncRNA: chromatin immunoprecipitation-chip
- EFB1 (YAL003W), translation elongation factor 1 subunit beta: chromatin immunoprecipitation-chip
- SSA1 (YAL005C), Hsp70 family ATPase SSA1: chromatin immunoprecipitation-chip
- HSP26 (YBR072W), chaperone protein HSP26: chromatin immunoprecipitation-chip
- POP7 (YBR167C), ribonuclease P/MRP protein subunit POP7: chromatin immunoprecipitation-chip
- PEX32 (YBR168W), Pex32p: chromatin immunoprecipitation-chip
- HSP30 (YCR021C), Hsp30p: chromatin immunoprecipitation-chip
- ARF1 (YDL192W), Arf family GTPase ARF1: chromatin immunoprecipitation-chip
- TVP23 (YDR084C), Tvp23p: chromatin immunoprecipitation-chip
- AFR1 (YDR085C), Afr1p: chromatin immunoprecipitation-chip
- HSP78 (YDR258C), chaperone ATPase HSP78: chromatin immunoprecipitation-chip
- TSA2 (YDR453C), thioredoxin peroxidase TSA2: chromatin immunoprecipitation-chip
- SSA4 (YER103W), Hsp70 family chaperone SSA4: chromatin immunoprecipitation-chip
- FMP48 (YGR052W), protein kinase FMP48: chromatin immunoprecipitation-chip
- ENV11 (YGR071C), Env11p: chromatin immunoprecipitation-chip
- UPF3 (YGR072W), Upf3p: chromatin immunoprecipitation-chip
- PDC6 (YGR087C), indolepyruvate decarboxylase 6: chromatin immunoprecipitation-chip
- CTT1 (YGR088W), catalase T: chromatin immunoprecipitation-chip
- TDH3 (YGR192C), glyceraldehyde-3-phosphate dehydrogenase (phosphorylating) TDH3: chromatin immunoprecipitation-chip
- YHR033W, putative glutamate 5-kinase: chromatin immunoprecipitation-chip
- YHR086W-A, uncharacterized protein: chromatin immunoprecipitation-chip
- RTC3 (YHR087W), Rtc3p: chromatin immunoprecipitation-chip
- GRE3 (YHR104W), trifunctional aldehyde reductase/xylose reductase/glucose 1-dehydrogenase (NADP(+)): chromatin immunoprecipitation-chip
- PCL7 (YIL050W), Pcl7p: chromatin immunoprecipitation-chip
- MMF1 (YIL051C), isoleucine biosynthesis protein MMF1: chromatin immunoprecipitation-chip
- MDH1 (YKL085W), malate dehydrogenase MDH1: chromatin immunoprecipitation-chip
- UTP11 (YKL099C), rRNA-processing protein UTP11: microarray RNA expression level
- MRS4 (YKR052C), Fe(2+) transporter: chromatin immunoprecipitation-chip
- CCP1 (YKR066C), cytochrome-c peroxidase: chromatin immunoprecipitation-chip
- GPT2 (YKR067W), bifunctional glycerol-3-phosphate/glycerone-phosphate O-acyltransferase GPT2: chromatin immunoprecipitation-chip
- LSM3 (YLR438C-A), U4/U6-U5 snRNP complex subunit LSM3: chromatin immunoprecipitation-chip
- MRPL4 (YLR439W), mitochondrial 54S ribosomal protein uL29m MRPL4: chromatin immunoprecipitation-chip
- TSL1 (YML100W), trehalose 6-phosphate synthase/phosphatase complex subunit: chromatin immunoprecipitation-chip
- YML100W-A, uncharacterized protein: chromatin immunoprecipitation-chip
- CUE4 (YML101C), Cue4p: chromatin immunoprecipitation-chip
- ASI1 (YMR119W), putative ubiquitin-protein ligase ASI1: chromatin immunoprecipitation-chip
- DDR48 (YMR173W), DNA damage-responsive protein 48: chromatin immunoprecipitation-chip
- HOR7 (YMR251W-A), Hor7p: chromatin immunoprecipitation-chip
- LST8 (YNL006W), TOR complex subunit LST8: chromatin immunoprecipitation-chip
- SIS1 (YNL007C), type II HSP40 co-chaperone SIS1: chromatin immunoprecipitation-chip
- YGP1 (YNL160W), Ygp1p: chromatin immunoprecipitation-chip
- NNR1 (YNL200C), NADHX epimerase: microarray RNA expression level
- ZWF1 (YNL241C), glucose-6-phosphate dehydrogenase: chromatin immunoprecipitation-chip
- ROD1 (YOR018W), Rod1p: chromatin immunoprecipitation-chip
- ISU2 (YOR226C), putative iron-binding protein ISU2: chromatin immunoprecipitation-chip
- HER1 (YOR227W), Her1p: chromatin immunoprecipitation-chip
- MCP1 (YOR228C), Mcp1p: chromatin immunoprecipitation-chip
- WTM2 (YOR229W), transcriptional modulator: chromatin immunoprecipitation-chip
- YPR063C, uncharacterized protein: chromatin immunoprecipitation-chip
- ROX1 (YPR065W), Rox1p: chromatin immunoprecipitation-chip
- RPL11A (YPR102C), 60S ribosomal protein uL5 RPL11A: chromatin immunoprecipitation-chip
- PRE2 (YPR103W), proteasome core particle subunit beta 5: chromatin immunoprecipitation-chip

Regulator: MSN4
Regulator gene: YKL062W, stress-responsive transcriptional activator MSN4
